SLC25A17: pathway-derived functional interactions
Reactome functional interaction network. Organism: Homo sapiens.

SLC25A17 is functionally linked, without direction, to [same complex, shared input] PEX19, PEX3.